Organism: Homo sapiens

Regulation collected from pathway and interaction resources:
- PLK1 (Serine/threonine-protein kinase PLK1) acts on [this gene product] [HINT, PhosphoSite; PMID 19596235, 24255178, 32707033, 33961781]
- CDK1 (Cyclin-dependent kinase 1) inhibits [this gene product] [PhosphoSite, SIGNOR; PMID 29764989]
- Phosphorylation at Thr10 by PLK1 [PhosphoSite]
- Phosphorylation at Ser289 by PLK1 [PhosphoSite]
- Phosphorylation at Ser771 by CDK1 [PhosphoSite, SIGNOR; PMID 29764989]
- Binding partners, no direction known: ANKRD28 [HINT, IntAct, SPIKE; PMID 18186651, 24255178, 33961781, 35271311]; ATXN1 [HPRD, SPIKE; PMID 16713569]; NFKBIE [HINT, InnateDB, SPIKE; PMID 14743216, 16769727, 17145710]; PPP6C [HINT, InnateDB, IntAct; PMID 16769727, 18186651, 21187329, 24255178, 28330616, 33961781]

Intercellular roles and location: intracellular

Target: PPP6R2
Identifier: O75170
Protein name: Serine/threonine-protein phosphatase 6 regulatory subunit 2